Curated chemical-gene interactions, Comparative Toxicogenomics Database (part 1 of 6)
Organism: Mus musculus

The compound results in increased expression of mRNA:
- Aacs, Aadat, Aamp, Aars1, Aarsd1, Aasdhppt, Aass, AB010352, Abat, Abcb8, Abcd3, Abce1, Abcf3, Abcg2, Abhd11, Abhd17b, Abhd5, Ablim3, Abt1, Acaa1a, Acad11, Acad8, Acadl, Acadm, Acads, Acadvl, Acat1, Acat2, Acat3, Acbd5, Accs, Acin1, Acnat1, Acnat2, Acot12, Acot13, Acot8, Acox2, Acsf2, Acsl1, Acsl4, Acsm2, Acsm3, Actb, Actg1, Actl6a, Actmap, Actn4, Actr10, Actr2, Actr3, Adck5, Adcy1, Adgrg3, Adgrl2, Adh4, Adh5, Adhfe1, Adi1, Adk, Adora1, Adprs, Adrm1, Adsl, Adss1, Aen, Afg2a, Afg3l1, Agl, Agmat, Agpat3, Agpat5, Agxt2, Ahcy, Ahcyl1, Ahsa1, Ahsa2, Aimp1, Aimp2, Akap12, Akirin1, Akr1a1, Akr1b1, Akr1c19, Akr1c6, Akr7a5, Akt1, Alas1, Albfm1, Aldh16a1, Aldh9a1, Aldoa, Alg12, Alg2, Alkbh3, Alkbh7, Alyref, Amd1, Amdhd2, Amt, Anapc2, Anapc4, Angptl8, Ank2, Ankrd13c, Ankrd39, Ankrd40, Ankrd55, Anks4b, Anp32e, Anxa1, Ap1b1, Ap1s1, Ap1s3, Ap2a2, Ap2m1, Ap2s1, Ap3s1, Apba3, Apcs, Apex1, Api5, Apip, Apoc1, Apoc3, Apoc4, Apof, Apon, Apoo, Appl1, Aprt, Aptx, Aqp4, Araf, Arcn1, Arel1, Arf1, Arf2, Arf4, Arf6, Arfgap1, Arfip1, Arfip2, Arg2, Arglu1, Arhgap44, Arhgdia, Arhgef10, Arid3a, Arih2 (PMID 39298647)
- Ark2n, Arl1, Arl2bp, Arl6ip4, Arln, Armc1, Armcx3, Armcx4, Armcx5, Arpc2, Arpc3, Arpc4, Arpc5l, Arpp19, Arsa, As3mt, Asb13, Asb8, Ascl1, Asgr1, Ash2l, Asns, Asnsd1, Aspdh, Atad3a, Atf5, Atf6b, Atg16l1, Atg16l2, Atg4a, Atg5, Atg7, Atic, Atox1, Atp2a2, Atp4a, Atp5f1a, Atp5f1b, Atp5f1c, Atp5f1d, Atp5f1e, Atp5mc1, Atp5mc2, Atp5mc3, Atp5me, Atp5mf, Atp5mg, Atp5mj, Atp5mk, Atp5pb, Atp5pd, Atp5pf, Atp5po, Atp6v0c, Atp6v0d1, Atp6v1c1, Atp6v1g1, Atp6v1h, Atp8b1, Atp8b5, Atpaf2, Atr, Atrn, Atxn1, Atxn10, Aurkaip1, Avpi1, Axin2, Azgp1, B3galt1, B3gat3, B4galt5, Baat, Babam1, Babam2, Bad, Bag3, Banp, Bbip1, Bbln, Bbox1, Bcap29, Bcas2, Bccip, Bckdhb, Bcl2l14, Bcl3, Bcl7c, Bcor, Bdp1, Becn1, Bet1, Bet1l, Bhlhb9, Bhmt, Bhmt2, Bik, Blcap, Blm, Blmh, Bloc1s1, Bloc1s5, Bltp1, Bltp3b, Blvra, Blvrb, Bmal1, Bmi1, Bmp1, Bnip1, Bnip3, Bola1, Bola2, Bola3, Bop1, Bpgm, Bpnt1, Brcc3, Brd2, Brix1, Brk1, Brms1, Brox, Brpf3, Bscl2, Bst1, Btaf1, Btf3, Btf3l4, Btg3, Bub3, Bud23, Bud31, Bysl, C1qbp, C1rl, C8b, C9, Cab39, Cacul1, Cacybp, Cad, Cadm4, Calm1, Calm2, Calr, Camk1, Camsap1, Capn8, Capns1 (PMID 39298647)
- Caprin1, Capza2, Capzb, Ca14, Ca5b, Carmil1, Carnmt1, Cars1, Casc3, Cast, Cat, Catsper2, Cavin1, Cavin3, Cbfb, Cbr1, Cbr4, Cbs, Ccar1, Ccdc107, Ccdc117, Ccdc12, Ccdc122, Ccdc124, Ccdc25, Ccdc30, Ccdc47, Ccdc51, Ccdc59, Ccdc66, Ccdc86, Cck, Ripk2, Ccl19, Ccl21a, Ccnb1ip1, Ccnf, Ccni, Ccnt1, Ccr1, Ccr2, Ccs, Cct2, Cct3, Cct5, Cct6a, Cct7, Cct8, Ccz1, Cd14, Cd276, Cd2ap, Cd300ld, Cd44, Cd63, Cd83, Cd9, Cdc123, Cdc16, Cdc27, Cdc34, Cdc37, Cdc42, Cdc73, Cdhr5, Cdk11b, Cdk12, Cdk2ap2, Cdk5rap3, Cdr2, Ceacam2, Cebpg, Cebpz, Cebpzos, Cenpm, Cep43, Cep76, Cept1, Ces3a, Ces3b, Ces4a, Cetn3, Cfap298, Cfap418, Cfdp1, Cfl1, Chchd1, Chchd10, Chchd2, Chchd3, Chchd6, Chd1, Chd1l, Chka, Chkb, Chlsn, Chmp2a, Chmp2b, Chmp4b, Chmp6, Chmp7, Chordc1, Chp1, Chpf, Chpf2, Chpt1, Churc1, Ciao2a, Ciapin1, Cib1, Cib3, Cibar1, Cidec, Cimap1b, Cirbp, Cisd3, Cks2, Clec2h, Clec4n, Clic4, Clint1, Clk1, Clp1, Clpp, Clptm1l, Clstn3, Cltb, Cltc, Cluh, Clybl, Cmas, Cmpk1, Cmss1, Cnbp, Cnih1, Cnot7, Cnpy3, Coa3, Coa8, Cog3, Col1a1, Col20a1, Col3a1, Col5a3, Colgalt1, Commd3, Commd7, Commd9, Comt, Copa, Copb1 (PMID 39298647)
- Copb2, Cope, Copg1, Cops2, Cops3, Cops4, Cops5, Cops6, Cops9, Coq2, Coq6, Coq7, Coro1c, Cox10, Cox14, Cox15, Cox17, Cox18, Cox19, Cox20, Cox4i1, Cox5a, Cox5b, Cox6a1, Cox6b1, Cox6c, Cox7a2, Cox7a2l, Cox7b, Cox7c, Cox8a, Cpne1, Cpox, Cps1, Cpsf2, Cpsf3, Cpsf6, Cpt1b, Crat, Creb3, Crip2, Crkl, Crnkl1, Crot, Crygn, Cryl1, Cryz, Cs, Csde1, Cse1l, Csf1, Csnk1a1, Csnk1d, Csnk2a1, Csnk2b, Cspg5, Csrnp2, Csrp2, Cstb, Cstf2, Cstf3, Ctnna1, Ctnnb1, Ctnnbl1, Ctps1, Ctse, Ctu2, Cul1, Cul2, Cul5, Cux1, Cwc15, Cwc22, Cwc27, Cxadr, Cxcl1, Cxcl13, Cxcl14, Cxcl16, Cxcl2, Cxcr4, Cxxc1, Cyb561, Cyb5b, Cyc1, Cyp2c67, Cyp2d34, Cyp2d9, Cyp2u1, Cyp4a10, Cyp4a14, Cyp4a32, Cyp4f18, Cyp7a1, Cyp7b1, Cyren, Cystm1, Cyyr1, D8Ertd738e, Dad1, Daglb, Dap, Dap3, Dapk3, Dars1, Dazap2, Dbnl, Dcaf1, Dctn2, Dcun1d1, Dcun1d3, Dcun1d5, Dcxr, Ddah2, Ddb1, Ddhd2, Ddt, Ddx1, Ddx10, Ddx19b, Ddx21, Ddx24, Ddx27, Ddx39a, Ddx39b, Ddx3y, Ddx41, Ddx46, Ddx49, Ddx54, Ddx56, Decr1, Decr2, Def8, Defb1, Dek, Dennd10, Dennd2b, Dennd2c, Denr, Derl2, Desi2, Dglucy, Dhrs4, Dhx15, Dhx29, Dhx32, Dhx33, Dhx36, Dhx38 (PMID 39298647)
- Dhx58, Dhx9, Diaph1, Dicer1, Dio1, Dip2a, Dis3, Dis3l, Dis3l2, Dkc1, Dld, Dlst, Dmac1, Dmac2l, Dmap1, Dmgdh, Dmxl2, Dnaja2, Dnaja3, Dnajb1, Dnajb11, Dnajb2, Dnajb4, Dnajb9, Dnajc11, Dnajc12, Dnajc15, Dnajc17, Dnajc19, Dnajc2, Dnajc3, Dnajc5, Dnajc8, Dnlz, Dnm1l, Dnttip1, Dnttip2, Dpagt1, Gpt, Dpf2, Dph5, Dph6, Dpp3, Dpp9, Dpt, Dpy19l1, Dpy30, Dpys, Dram2, Drg1, Dstn, Dtd1, Dtd2, Dtnb, Dtnbp1, Dtymk, Dus1l, Dusp8, Dvl3, Dxo, Dync1li2, Dynll1, Dynll2, Dynlrb1, E2f3, E2f4, E2f6, Eaf1, Ears2, Ebna1bp2, Ecd, Ech1, Echs1, Eci1, Ecpas, Ecsit, Edem3, Edf1, Ednrb, Edrf1, Eef1akmt1, Eef1b2, Eef1d, Eef1e1, Eef1g, Eefsec, Efr3a, Eftud2, Egfem1, Ehhadh, Ei24, Eid1, Eif1, Eif1a, Eif1ad, Eif1ax, Eif1b, Eif2a, Eif2ak2, Eif2b1, Eif2b3, Eif2b4, Eif2b5, Eif2d, Eif2s1, Eif2s2, Eif2s3y, Eif3b, Eif3c, Eif3d, Eif3e, Eif3f, Eif3g, Eif3h, Eif3i, Eif3j1, Eif3l, Eif3m, Eif4a1, Eif4a3, Eif4e, Eif4e2, Eif4ebp3, Eif4enif1, Eif4g2, Eif4g3, Eif4h, Eif5a, Eif5b, Eif6, Eipr1, Elac2, Elavl1, Elf1, Elob, Elobl, Eloc, Elp1, Elp2, Elp3, Elp5, Emc2, Emc4, Emc6, Emd, Eme2, Emg1, Eml4, Endog, Enho, Eno1b (PMID 39298647)
- Entpd5, Entpd7, Eny2, Epb41, Epb41l4b, Epb41l5, Ephb4, Ephx2, Epm2aip1, Eprs1, Eps15, Ercc3, Ergic2, Erh, Erlin1, Ern1, Ero1b, Erp29, Erp44, Esd, Etf1, Etfa, Etfdh, Etfrf1, Ethe1, Evi5, Ewsr1, Exoc3l4, Exoc4, Exoc6, Exosc2, Exosc4, Exosc5, Exosc7, Exosc9, F12, F2r, Faap20, Fabp7, Faf1, Fah, Fahd1, Fahd2a, Fam131c, Fam135a, Timcc, Fam162a, Fam171b, Fam185a, Mims2, Fam220a, Fam222b, Fam25a, Fam47e, Fam81a, Sack1a, Fam89b, Fam98a, Farsa, Farsb, Fas, Fastkd5, Fau, Fbl, Fbxl9, Fbxo22, Fbxo30, Fbxo33, Fbxo36, Fbxo4, Fbxo6, Fbxw5, Fcf1, Fdx1, Fez2, Fgf21, Fgfr2, Fgl1, Fhit, Fibp, Ficd, Fig4, Fis1, Fitm1, Fkbp1a, Fkbp4, Flad1, Flot1, Flt3l, Flywch1, Fmn2, Fndc3a, Fnta, Focad, Foxa3, Foxk2, Foxn2, Foxred1, Fsaf1, Ftcd, Fth1, Ftl1, Fto, Ftsj1, Ftsj3, Fubp1, Fubp3, Fuom, Fus, Fuz, Fxn, Fxr1, Fxr2, Fxyd1, Fzr1, G0s2, G2e3, G3bp1, G3bp2, G6pc1, Gabarap, Gabarapl2, Gabra3, Gadd45g, Gale, Galk1, Gapvd1, Gar1, Gars1, Gart, Gas2l1, Gatad1, Gatad2a, Gatad2b, Gatc, Gbe1, Gbf1, Gca, Gck, Gclm, Gcsh, Gdap2, Gdf10, Gdi1, Gdi2, Get3, Get4, Gfer, Gfm1, Gfus (PMID 39298647)
- Gga3, Ggact, Ggct, Ggt6, Gimd1, Gipc1, Gjb1, Gk, Gldc, Glod4, Glrx, Glrx5, Glyr1, Gmppa, Gmppb, Gmps, Gnai3, Gnas, Gnat1, Gnat2, Gng5, Gnl2, Gnl3, Gnl3l, Gnmt, Gnpat, Gnpnat1, Gnrh1, Golga5, Golm2, Golph3, Gopc, Gorasp2, Gosr2, Got2, Gpat2, Gpatch11, Gpatch4, Gpcpd1, Gpkow, Gpn2, Gpr39, Gps1, Gpsm2, Gpt2, Gpx4, Grb10, Grb14, Grcc10, Grhpr, Grina, Grpel1, Grsf1, Grwd1, Gsap, Gsdmd, Gspt1, Gsr, Gss, Gsta1, Gsta13, Gsta5, Gsto1, Gstp-ps, Gstt3, Gstz1, Gtf2b, Gtf2e1, Gtf2f1, Gtf2f2, Gtf2h5, Gtf3c1, Gtf3c6, Gtpbp4, Guca2a, Guca2b, Guf1, Guk1, H2ac18, H2ac20, H2aj, H2ax, H2-DMb1, H2-T11-ps, Hacd3, Hadha, Hadhb, Hagh, Hal, Hao1, Hapstr1, Hars1, Haus4, Haus7, Haus8, Hax1, Hbb-bs, Hbb-bt, Hccs, Hdac10, Hdac2, Hddc3, Hdgf, Hdhd2, Hdlbp, Heatr1, Heatr3, Hemk1, Herc4, Hes6, Hexim1, Hgs, Hibch, Higd1a, Higd2a, Hint1, Hint2, Hip1r, Hipk2, Hmbs, Hmg20b, Hmga1, Hmgb1, Hmgb3, Hmgcl, Hmgn1, Hmgxb3, Hmox2, Hnrnpa2b1, Hnrnpa3, Hnrnpab, Hnrnpd, Hnrnpdl, Hnrnpf, Hnrnph1, Hnrnph2, Hnrnpk, Hnrnpm, Hnrnpr, Hnrnpu, Hoga1, Hook1, Hopx, Hprt1, Hpx, Hras, Hsd17b10, Hsd17b12, Hsd17b4, Hsd17b8 (PMID 39298647)
- Hsd3b2, Hsd3b3, Hsd3b5, Hsf2, Hsp90ab1, Hsp90b1, Hspa13, Hspa14, Hspa4, Hspa4l, Hspa5, Hspa8, Hspa9, Hspb6, Hspbp1, Hspd1, Hspe1, Htatip2, Htatsf1, Hyou1, Hypk, Iars1, Iars2, Ibtk, Ide, Idh1, Idh3a, Idh3g, Iffo2, Ifi203, Ifi47, Ifit1bl1, Ifitm2, Ift20, Ift88, Igbp1, Igsf23, Igsf5, Iigp1c, Ik, Ikbke, Ikbkg, Il1b, Immp1l, Immt, Impdh1, Impdh2, Inca1, Inhbb, Inhbe, Inip, Inpp5b, Inpp5f, Ints2, Ints6, Invs, Ipo11, Ipo4, Ipo7, Iqcc, Irf3, Irgq, Isca1, Isca2, Iscu, Isoc2a, Isy1, Itga6, Itga7, Itgb1bp1, Itih3, Itpa, Jagn1, Jmjd6, Jmjd7, Jpt1, Jpt2, Jtb, Kansl2, Kat14, Kat7, Katnbl1, Kbtbd7, Kbtbd8, Kcng2, Kctd9, Keg1, Khdc4, Khdrbs1, Khsrp, Kif5b, Klf1, Klhdc10, Klhdc2, Klhdc4, Klhdc8a, Klhl2, Klhl25, Klhl5, Klra17, Klra2, Kmo, Kpna1, Kpna2, Kpna3, Kpna4, Kpna6, Kpnb1, Kras, Krcc1, Krr1, Krtcap2, Kti12, Kynu, Lactb, Lactb2, Lage3, Lamtor3, Lancl1, Lap3, Larp1, Larp1b, Larp4, Larp4b, Las1l, Lcn2, Leap2, Leo1, Leprotl1, Lgalsl, Lhpp, Lias, Lig4, Litaf, Lman2, Lnx2, Lonp2, Lpin3, Lrch3, Lrg1, Lrrc14b, Lrrc24, Lrrc58, Lrrc59, Lsg1, Lsm1, Lsm12, Lsm6, LTO1, Ltv1 (PMID 39298647)
- Luc7l, Luc7l3, Lyar, Lyplal1, Lyrm1, Lyrm2, Lyrm7, Lyrm9, Lyset, Mab21l2, Mad2l2, Maged1, Magoh, Magt1, Mak16, Malsu1, Man2c1, Manf, Map1lc3a, Map2k2, Map2k4, Map3k15, Map3k20, Map4k5, Map7, Map7d1, Mapk8, Mapkapk2, Mapre1, Marchf2, Mark3, Mars1, Mat1a, Mat2a, Matr3, Mavs, Mbd3, Mbl1, Mcam, Mcfd2, Mcm10, Mcmbp, Mcrip1, Mctp2, Mcts1, Mcts2, Mcur1, Mdh1, Mdh2, Mdm2, Mdp1, Mea1, Med16, Med19, Med21, Med24, Med25, Med27, Med28, Med29, Med7, Med8, Meig1, Memo1, Mesd, Metap1, Metap2, Mettl1, Mettl16, Mettl22, Mettl26, Mettl27, Mettl6, Mex3c, Mff, Slc72a1, Mgmt, Mgst1, Micos10, Micos13, Micu2, Mid1ip1, Mid2, Mier3, Miga1, Mindy1, Mindy3, Mis12, Mitd1, Mix23, Mkln1, Mkrn2os, Mlec, Mlf2, Mlkl, Mllt11, Mlx, Mmachc, Mmp14, Mmp24os1, Mn1, Mocos, Mogat1, Morc2a, Morf4l1, Morf4l1b, Morf4l2, Morn1, Morn2, Mpc1, Mpc2, Mpdu1, Mpdz, Mphosph10, Mpi, Mpp7, Mppe1, Mpst, Mpv17l, Mpv17l2, Mrap, Mrap2, Mrfap1, Mri1, Mrm2, Mroh6, Mrpl1, Mrpl11, Mrpl12, Mrpl13, Mrpl14, Mrpl15, Mrpl16, Mrpl17, Mrpl18, Mrpl19, Mrpl20, Mrpl21, Mrpl22, Mrpl24, Mrpl27, Mrpl28, Mrpl30, Mrpl32, Mrpl34, Mrpl36, Mrpl4, Mrpl40, Mrpl42, Mrpl43 (PMID 39298647)
- Mrpl45, Mrpl46, Mrpl47, Mrpl50, Mrpl51, Mrpl52, Mrpl53, Mrpl54, Mrpl55, Mrpl57, Mrpl58, Mrps11, Mrps12, Mrps14, Mrps16, Mrps17, Mrps18a, Mrps18b, Mrps18c, Mrps2, Mrps22, Mrps23, Mrps24, Mrps27, Mrps31, Mrps34, Mrps35, Mrps5, Mrps6, Mrps7, Mrto4, Msantd1, Msi2, Mta2, Mtap, Mtch2, Mtf1, Mtfr1l, Mtg1, Mthfd1l, Mthfd2, Mthfr, Mthfsd, Mtif2, Mtln, Mtm1, Mtmr1, Mtmr2, Mtmr4, Mtmr9, Mtnr1a, Mtres1, Mtrf1, Mtx1, Mtx2, Mug1, Mup10, Mup12, Mup16, Mup3, Mup6, Mvb12a, Mvk, Mybbp1a, Mycbp, Mydgf, Myef2, Myg1, Myh7b, Myl6, Myo1b, Myo9b, Myom3, Hemk2, Naa10, Naa15, Naa20, Naa25, Naa50, Nabp1, Naca, Nae1, Nap1l1, Nap1l4, Nars1, Nars2, Nasp, Nat8, Nat8f5, Nav2, Naxd, Nbas, Ncaph2, Ncbp1, Ncdn, Nck1, Nckap1, Nucleolin, Ncoa5, Ncs1, Ndc1, Ndfip1, Ndufa1, Ndufa10, Ndufa11, Ndufa12, Ndufa2, Ndufa3, Ndufa5, Ndufa6, Ndufa7, Ndufa8, Ndufa9, Ndufab1, Ndufaf1, Ndufaf2, Ndufaf3, Ndufaf4, Ndufaf7, Ndufaf8, Ndufb1, Ndufb10, Ndufb11, Ndufb2, Ndufb3, Ndufb4, Ndufb5, Ndufb6, Ndufb7, Ndufb8, Ndufb9, Ndufc1, Ndufc2, Ndufs1, Ndufs3, Ndufs5, Ndufs6, Ndufs7, Ndufv1, Ndufv2, Ndufv3, Necab1, Nedd4, Nedd8, Nek6, Nelfa, Nelfcd, Nelfe, Nemf, Nenf (PMID 39298647)
- Neurl3, Nfe2l2, Nfkbiz, Nfu1, Ngdn, Ngly1, Nhp2, Nif3l1, Nifk, Nip7, Nipa2, Nipsnap1, Nipsnap2, Nipsnap3b, Nkrf, Nktr, Nlrp12, Nmd3, Nme4, Nme6, Nme7, Nmt1, Nob1, Noc3l, Nol10, Nol11, Nol3, Nol6, Nol7, Nol8, Nol9, Nolc1, Nom1, Nop10, Nop14, Nop2, Nop56, Nop58, Nos2, Npas2, Npdc1, Npepl1, Nphp3, Nploc4, Nr2c1, Nr2c2ap, Nr2f2, Nr2f6, Nr4a1, Nrbp1, Nrbp2, Nrdc, Nrep, Nsa2, Nsd3, Nsf, Nsfl1c, Nsmce1, Nsmce2, Nsmf, Nsun2, Nsun3, Nt5dc1, Nuak2, Nubp1, Nubp2, Nucb2, Nucks1, Nudc, Nudcd1, Nudcd2, Nudt1, Nudt14, Nudt18, Nudt19, Nudt22, Nudt4, Nudt8, Nup155, Nup37, Nup54, Nup58, Nup62, Nup88, Nup93, Nup98, Nus1, Nutf2, Oasl1, Oat, Oaz1, Oaz2, Obp2a, Ociad1, Ociad2, Odc1, Ogfr, Ola1, Oma1, Onecut2, Oplah, Orai3, Orc3, Orc4, Orm1, Orm2, Ormdl1, Ormdl3, Osbp, Osgepl1, Ost4, Ostc, Ostf1, Otub1, Otud4, Otud6b, Otud7b, Otulin, Oxa1l, Oxnad1, P4hb, Pa2g4, Pabpc4, Pacsin2, Pafah1b2, Pafah2, Paics, Paip1, Pak1ip1, Palld, Pals2, Pam16, Papola, Papss1, Paqr9, Pard3b, Parg, Park7, Parl, Parp1, Parp2, Pbld2, Pcbp1, Pcca, Pccb, Pcm1, Pcx, Pdap1, Pdcd10, Pdcd11 (PMID 39298647)
- Pdcd2l, Pdcd5, Pdcd6, Pde12, Pde6g, Pdf, Pdhb, Pdhx, Pdia3, Pdia4, Pdilt, Pdp1, Pdss1, Pdxdc1, Pdzd11, Pdzk1, Pebp1, Pecr, Pelo, Pelp1, Pemt, Per2, Pes1, Pet100, Pex11g, Pex12, Pex16, Pex19, Pex2, Pex3, Pex39, Pex5, Pex7, Pfdn4, Pfkfb3, Pgam1, Pgk1, Pgls, Pglyrp2, Pgm1, Pgm3, Pgrmc1, Phb1, Phb2, Phf20l1, Phf23, Phf6, Phf8, Phka2, Phkg2, Phospho1, Phospho2, Phyh, Phykpl, Picalm, Pigp, Pigt, Pigyl, Pik3r1, Pin1, Pink1, Pinx1, Pip4p2, Pir, Pisd, Pithd1, Pitpna, Pitpnb, Pja1, Pja2, Pla2g12b, Pla2g7, Plaa, Plcxd2, Plekha1, Plekha3, Plekha8, Plekhb2, Plekhg1, Plekhj1, Plin2, Plin4, Plin5, Pllp, Plpp5, Plrg1, Pmm2, Pmpca, Pms1, Pnkd, Pnkp, Pnldc1, Pno1, Pnpo, Poldip2, Poldip3, Pole4, Polr1a, Polr1d, Polr1e, Polr2e, Polr2i, Polr2l, Polr3e, Polr3h, Polr3k, Pom121, Pomp, Pop4, Pop5, Pop7, Postn, Pou2af2, Pou6f1, Ppa1, Ppa2, Ppan, Ppat, Ppcs, Ppdpf, Pphln1, Ppia, Ppid, Ppig, Ppih, Ppil1, Ppil3, Ppm1g, Ppox, Ppp1ca, Ppp1cb, Ppp1cc, Ppp1r11, Ppp1r14a, Ppp1r14b, Ppp1r2, Ppp1r35, Ppp1r7, Ppp2ca, Ppp2r1a, Ppp2r3c, Ppp2r5a, Ppp2r5e, Ppp4r2, Ppp4r3a, Pprc1, Pqbp1, Prdm2, Prdx1, Prdx3 (PMID 39298647)
- Prdx5, Preb, Prelid1, Prelid3b, Prkaca, Prkag1, Prkar1a, Prkar2a, Prkdc, Prkn, Prmt1, Prmt3, Prmt7, Proca1, Prok1, Prorsd1, Prpf19, Prpf3, Prpf31, Prpf40a, Prpf6, Prps1l3, Prpsap1, Prune1, Prxl2b, Psat1, Psen2, Psenen, Psma1, Psma2, Psma3, Psma4, Psma5, Psma6, Psma7, Psmb1, Psmb10, Psmb2, Psmb3, Psmb4, Psmb5, Psmb6, Psmb7, Psmc1, Psmc2, Psmc3, Psmc4, Psmc5, Psmc6, Psmd1, Psmd11, Psmd12, Psmd13, Psmd14, Psmd2, Psmd3, Psmd4, Psmd5, Psmd6, Psmd7, Psmd8, Psmd9, Psme1, Psme3, Psme4, Psmg1, Psmg2, Psmg3, Psmg4, Pspc1, Psph, Ptbp2, Ptcd2, Ptcd3, Pter, Ptges3, Ptges3-ps, Ptk7, Ptma, Ptpa, Ptpmt1, Ptpn12, Ptpn9, Ptprt, Ptrh2, Puf60, Pum3, Pwp2, Pxmp2, Pyroxd1, Pyurf, Qars1, Qng1, Qprt, Qrsl1, Qsox1, R3hcc1, R3hdm4, Rab11a, Rab12, Rab14, Rab18, Rab1a, Rab1b, Rab21, Rab2a, Rab34, Rab3gap1, Rab4a, Rab5c, Rab6a, Rab8a, Rabepk, Rabggtb, Rabl3, Rack1, Rad23b, Ralgapb, Ramac, Ran, Ranbp1, Ranbp2, Rangrf, Rap1a, Rap1gap, Rapgef2, Rarres1, Rarres2, Rars1, Rars2, Raver1, Rbbp4, Rbbp6, Rbbp7, Rbbp8, Rbfox2, Rbis, Rbm10, Rbm12, Rbm12b1, Rbm14, Rbm15, Rbm25, Rbm26, Rbm27, Rbm28, Rbm3, Rbm3-ps, Rbm42, Rbm45 (PMID 39298647)
- Rbm8a, Rbmx, Rbp4, Rbx1, Rcbtb2, Rcc1l, Rcc2, Rd3, Rdh13, Rec114, Reep5, Reep6, Relch, Ren1, Repin1, Retsat, Rexo2, Rexo4, Rfc4, Rfk, Rgs1, Rhbdd1, Rheb, Rhoa, Rhox5, Ric8a, Rida, Rims4, Rint1, Riok3, Riox2, Rlim, Rmdn1, Rmdn2, Rnase2a, Rnaseh2a, Rnd3, Rnf10, Rnf11, Rnf135, Rnf141, Rnf144b, Rnf149, Rnf168, Rnf2, Rnf217, Rnf40, Rnf7, Rnh1, Rnpep, Rogdi, Romo1, Rp9, Rpf1, Rpf2, Rpl10, Rpl10a, Rpl12, Rpl14, Rpl15, Rpl18, Rpl18a, Rpl19, Rpl21, Rpl22, Rpl23, Rpl23a, Rpl24, Rpl27, Rpl27a, Rpl28, Rpl3, Rpl31, Rpl32, Rpl34, Rpl34-ps1, Rpl36, Rpl36a, Rpl36al, Rpl37, Rpl37a, Rpl37rt, Rpl38, Rpl39, Rpl4, Rpl41, Rpl6l, Rpl7a, Rpl7l1, Rpl8, Rpl9, Rplp0, Rplp2, Rpp30, Rpp40, Rprd1b, Rps10, Rps13, Rps16, Rps19bp1, Rps2, Rps20, Rps25, Rps26, Rps27, Rps27l, Rps28, Rps3a1, Rps6kl1, Rps7, Rps8, Rpusd3, Rraga, Rras2, Rrbp1, Rrn3, Rrp1, Rrp12, Rrp15, Rrp36, Rrp9, Rrs1, Rsl1d1, Rsl24d1, Rsph3a, Rsph3b, Rsph9, Rspo3, Rsrc1, Rsrc2, Rtca, Rtcb, Rtp3, Rtraf, Rxylt1, Rybp-ps, S100a1, S100a13, S100a16, S100a4, Saa1, Saa2, Saa3, Sacm1l, Safb2, Samd4b, Samm50, Sap18, Sarnp, Sars1, Saysd1 (PMID 39298647)
- Sbno1, Sbno2, Scfd1, Scfd2, Scly, Scn1b, Scn8a, Scnm1, Scoc, Scp2, Scrn2, Scrn3, Scyl2, Scyl3, Sdad1, Sdc1, Sdf2l1, Sdhaf2, Sdhaf4, Sdhb, Sdhc, Sdhd, Sdk1, Sdr16c5, Sdr39u1, Sdr42e1, Sdsl, Sec11a, Sec13, Sec22a, Sec22b, Sec23a, Sec23b, Sec23ip, Sec31a, Sec61a1, Sec61b, Sec61g, Sec63, Seh1l, Selenof, Selenoi, Selenok, Selenos, Selenot, Sem1, Sema4d, Senp5, Sephs1, Septin11, Septin4, Septin7, Serbp1, Serhl, Serp1, Serpina10, Serpina11, Serpina12, Serpina3c, Serpina3k, Serpina3m, Serpina5, Serpina9, Set, Setd5, Setd7, Sf3a1, Sf3a3, Sf3b3, Sf3b6, Sfpq, Sfr1, Sfswap, Sgcb, Sgpp1, Sgsh, Sgta, Sh3bp2, Sh3pxd2b, Shroom1, Shtn1, Siah2, Sin3b, Sirt5, Skap2, Ski, Skic2, Skic8, Skil, Skp1, Slc10a1, Slc11a2, Slc15a5, Slc16a6, Slc17a3, Slc17a9, Slc18a1, Slc25a1, Slc25a12, Slc25a15, Slc25a16, Slc25a20, Slc25a24, Slc25a25, Slc25a28, Slc25a3, Slc25a39, Slc25a45, Slc25a5, Slc30a5, Slc35b1, Slc35d1, Slc35f1, Slc35g1, Slc37a2, Slc39a7, Slc48a1, Slc4a1ap, Slc51b, Slc6a8, Slco1c1, Slfn1, Slirp, Slmap, Sltm, Slx4, Slx9, Smarca5, Smarcb1, Smarce1, Smc3, Smco4, Smg5, Smim14, Smim15, Smim26, Smim30, Smim7, Smim8, Smpd3, Smu1, Smug1, Smyd4, Snap23, Snap47, Snapc5, Snf8, Snrnp35, Snrnp70, Snrpa, Snrpa1 (PMID 39298647)
- Snrpc, Snrpd1, Snrpd2, Snrpd3, Snrpe, Snrpg, Sntb1, Snu13, Snupn, Snw1, Snx24, Snx29, Snx3, Snx4, Snx5, Socs2, Sod2, Sorbs2, Sorl1, Spast, Spata24, Spats2, Spc24, Spcs2, Spg21, Spr, Sprr1a, Spryd4, Spryd7, Spsb3, Spty2d1, Sqstm1, Sra1, Srek1ip1, Srm, Srp14, Srp19, Srp54a, Srp54b, Srp54c, Srp68, Srp72, Srpra, Srprb, Srsf1, Srsf11, Srsf2, Srsf3, Srsf7, Srxn1, Ss18l2, Ssb, Ssbp1, Ssbp3, Ssna1, Ssr1, Ssr2, Ssr3, Ssrp1, Ssu72, St13, St3gal4, St6galnac3, St7, St7l, Stam2, Stard3nl, Stard4, Stau1, Stip1, Stk38, Stoml2, Ston1, Strbp, Strn3, Stt3a, Stt3b, Stub1, Stx6, Stx8, Stxbp2, Sub1, Sucla2, Suclg1, Sugt1, Sult2a8, Sumf2, Sumo2, Sumo3, Suox, Supt5, Supt7l, Surf4, Surf6, Swi5, Syap1, Syncrip, Sys1, Syvn1, Tab2, Taco1, Taf10, Taf1d, Taf2, Taf9, Taldo1, Tank, Tars1, Tasp1, Tatdn1, Tax1bp1, Tbc1d1, Tbc1d24, Tbc1d7, Tbca, Tbcb, Tbce, Tbk1, Tbl1x, Tbl3, Tbrg1, Tbrg4, Tbxa2r, Tcaim, Tcea1, Tcerg1, Tcf12, Tcf25, Tcp1, Tcta, Tdp1, Tdrp, Tead1, Tecr, Telo2, Tesk2, Tfdp1, Tff3, Tfg, Tfpt, Tfrc, Tgtp1, Thap12, Thap7, Them6, Them7, Thnsl2, Thoc1, Thoc3, Thoc5 (PMID 39298647)
- Thoc7, Thop1, Thra, Thrap3, Thtpa, Thumpd3, Thyn1, Tigar, Timm10, Timm10b, Timm13, Timm17a, Timm17b, Timm22, Timm23, Timm29, Timm50, Timm8b, Timm9, Tipin, Tirap, Tjp3, Tle1, Tle4, Tlk2, Tln2, Tlr2, Tm2d1, Tma7, Tmcc1, Tmco1, Tmed2, Tmed4, Tmed5, Tmed7, Tmed9, Tmem102, Tmem123, Tmem126a, Tmem128, Tmem135, Tmem141, Tmem147, Tmem167, Tmem168, Tmem176a, Tmem18, Tmem186, Tmem19, Tmem191, Vma12, Tmem203, Tmem205, Tmem214, Tmem219, Tmem223, Tmem234, Tmem242, Tmem243, Tmem248, Tmem250, Tmem256, Tmem258, Tmem267, Cdc50a, Tmem33, Tmem39a, Tmem41b, Tmem62, Tmem70, Tmf1, Tmpo, Tomm20, Tomm22, Tomm40, Tomm5, Tomm6, Tomm7, Tomm70a, Top1, Top1mt, Tor1a, Tox4, Tpd52, Tpd52l1, Tpi1, Tpm3, Tpmt, Tpp2, Tprg1l, Tprn, Tpt1, Tra2b, Trabd, Tradd, Traf2, Traf3, Ift54, Tram1, Trappc1, Trappc13, Trappc3, Trappc5, Trappc6a, Trappc6b, Trim13, Trim56, Trip10, Trip11, Trip4, Trip6, Trmt1, Trmt10c, Trmt1l, Trmt6, Trmt61a, Trnau1ap, Trnt1, Trub1, Trub2, Tsc22d3, Tsen15, Tsfm, Tsg101, Tsku, Tsnax, Tspan17, Tspan31, Tsr1, Tsr3, Tssc4, Tstd1, Ttbk1, Ttc1, Ttc19, Ttc27, Ttc39a, Ttc39c, Ttc9c, Ttll11, Ttpa, Ttpal, Tuba1c, Tuba4a, Tuba8, Tubb2a, Tubb4b, Tubb6, Tubg1, Tubgcp2 (PMID 39298647)
- Tuft1, Twnk, Txlna, Txn1, Txn2, Txndc11, Txndc12, Txndc17, Txndc5, Txndc9, Txnl1, Txnrd1, Tyw5, U2af2, Uap1, Uap1l1, Uba1, Uba2, Uba3, Uba5, Uba52, Ubd, Ube2a, Ube2d2a, Ube2d3, Ube2e1, Ube2e2, Ube2f, Ube2g2, Ube2i, Ube2j1, Ube2j2, Ube2k, Ube2m, Ube2n, Ube2v1, Ube3a, Ube3c, Ubfd1, Ubl5, Ubn2, Ubp1, Ubqln1, Ubqln2, Ubr3, Ubr5, Ubxn1, Ubxn2a, Ubxn4, Uchl3, Uck1, Ufc1, Ufd1, Ufl1, Ufm1, Ugdh, Ugt2b35, Ugt2b5, Unc119b, Unc13b, Unc45a, Uox, Upf2, Uqcc2, Uqcc5, Uqcr10, Uqcr11, Uqcrb, Uqcrc1, Uqcrc2, Uqcrfs1, Uqcrh, Uqcrq, Urad, Urah, Urb2, Urod, Use1, Ush2a, Uso1, Usp14, Usp16, Usp36, Usp39, Usp4, Usp47, Usp5, Usp6nl, Usp9x, Uspl1, Utp11, Utp14a, Utp14b, Utp20, Utp4, Utp6, Uty, Uxt, Vamp5, Vapa, Vapb, Vars1, Vcp, Vdac2, Vdac3, Vezt, Vmp1, Vnn3, Vps25, Vps28, Vps36, Vps37b, Vps4a, Vps4b, Vps53, Vsig10, Vta1, Vti1b, Vwa5a, Wars1, Washc2, Washc3, Wdr12, Wdr18, Wdr20, Wdr3, Wdr37, Wdr43, Wdr46, Wdr74, Wdr75, Wdr77, Wdr83, Wdr83os, Wdr89, Whamm, Wwc1, Wwox, Wwp2, Xbp1, Xkr4, Xkr9, Xlr3a, Xpnpep1, Xpo1, Xpo4, Xpo5, Xpo7, Xpot, Xrcc5, Xrn2 (PMID 39298647)
- Yap1, Yars1, Ybx1, Ybx3, Yif1a, Yipf1, Yipf5, Ykt6, Yme1l1, Yod1, Yrdc, Ythdc1, Ythdc2, Ythdf1, Ythdf2, Ythdf3, Ywhae, Ywhag, Zbtb11, Zbtb41, Zbtb45, Zbtb7c, Zc3h15, Zc3h7a, Zc3hc1, Zcchc9, Zcrb1, Zdhhc6, Zbtb35, Zfp141, Zfp146, Zfp157, Zfp207, Zfp322a, Zfp385a, Zfp386, Zfp428, Zfp445, Zfp454, Zfp560, Zfp568, Zfp593, Zfp598, Zfp639, Zfp654, Zfp655, Zfp706, Zfp750, Zfp810, Zfp9, Zfp930, Zfp932, Zfp948, Zfp961, Zfp965, Zfpm1, Zfr, Zfx, Zmat2, Znrd2, Znrf2, Zscan21, Zscan22, Zswim7, Zyg11a, Zyx (PMID 39298647)
- Prxl2c, Abca1, Abca9, Abcc2, Abi3, Abi3bp, Ablim1, Acot11, Actc1, Actg2, Actn2, Actn3, Acvrl1, Adam12, Adam19, Adam8, Adamts1, Adamts5, Adamts12, Adamts14, Adamts15, Adamts16, Adamts17, Adamts18, Adamts2, Adamts9, Adamtsl2, Adamtsl3, Adcy4, Adcy5, Adcy7, Adgb, Adgra2, Adgrd1, Adgre1, Adgre5, Adgrf5, Adgrg6, Adgrl4, Adh1, Adm, Adra1d, Adra2a, Adra2b, Aebp1, Afap1l1, Afap1l2, Aff2, Agbl2, Agpat2, Gpat3, Agt, Agtr2, Ahnak, Ahr, AIM1, Airn, Ak5, Ak7, Ak8, Akap14, Akap5, Akr1b10, Akr1b8, Akr1c14, Alas2, Alcam, Aldh1a1, Aldh1a2, Aldh1a7, Alox15, Alpk2, Als2cl, Alx1, Alx3, Amer3, Amot, Angpt1, Angpt2, Angptl1, Angptl7, Ankrd1, Ankrd2, Ankrd33b, Anpep, Antxr2, Anxa11, Anxa2, Anxa3, Anxa5, Anxa6, Anxa7, Anxa8, Aox3, Ap1m2, Ap1s2, Apbb1ip, Apela, Aplnr, Apoa1, Apoa2, Apoa4, Apob, Apoc2, Apod, Apold1, Apom, Aqp1, Aqp8, Arap1, Arap3, Arg1, Arhgap20, Arhgap22, Arhgap24, Arhgap27, Arhgap28, Arhgap29, Arhgap31, Arhgap6, Arhgap8, Arhgdib, Arhgef15, Arhgef16, Arhgef19, Arhgef26, Arhgef3, Arhgef5, Arhgef6, Armc3, Arsi, Art4, Dok1, Asah2, Asb2, Asb4, Asf1b, Aspn, Astn2, Atp10a, Atp1a2, Atp2a1, Atp2a3, Atp2b4, Atp2c2, Atp8a1, Axl, B4galnt2, B4galt1, Bace2, Baiap2, Bambi (PMID 30951980)
- Barx2, Batf, Bcam, Bcas1, Bcl6b, Bdnf, Bgn, Bicc1, Birc3, Bmf, Bmp2, Bmp3, Bmp4, Bmp5, Bmp7, Bmper, Bmpr1b, Bnc1, Bnipl, Brinp1, Btbd17, C1qa, C1qb, C1qc, C1qtnf1, C1qtnf6, C1qtnf7, C1ra, C1s1, C3, C3ar1, C4b, Cacna1c, Cacnb2, Cadps2, Calcrl, Cald1, Calml4, Camk1d, Capg, Capn1, Capn6, Capsl, Ca2, Ca3, Ca4, Ca9, Casp12, Casp8, Casq2, Cav1, Cav2, Cavin2, Cbr2, Ccbe1, Ccdc102a, Cfap263, Ccdc141, Ccdc146, Ccdc148, Drc12, Ccdc162, Ccdc17, Ccdc180, Ccdc3, Ccdc33, Ccdc40, Ccdc60, Drc2, Ccdc68, Ccdc80, Cfap184, Cckar, Cckbr, Ccl2, Ccl6, Ccn1, Ccn2, Ccn4, Ccno, Cd109, Cd248, Cd34, Cd38, Cd40, Cd52, Cd53, Cd55, Cd82, Cd93, Cdc20b, Cdc42ep1, Cdc42ep3, Cdc42ep5, Cdcp1, Cdh1, Cdh11, Cdh15, Cdh3, Cdh5, Cdhr2, Cdhr3, Cdk18, Cdkl2, Cdkl4, Cdkn2a, Cdkn2b, Cdkn2c, Cdo1, Cebpa, Cebpb, Cemip, Cep126, Cer1, Ces1d, Cetn4, Cfap126, Cfap144, Cfap161, Cfap206, Cfap43, Cfap44, Cfap45, Cfap52, Cfap65, Cfap69, Cfap70, Cfap73, Cfap77, Cfap91, Cfc1, Cfh, Cfi, Cftr, Cgn, Cgnl1, Chac1, Chl1, Chodl, Chrd, Chrnb4, Chsy3, Cibar2, Cimap3, Clca3a1, Clca3b, Clcf1, Clcn2, Cldn1, Cldn10 (PMID 30951980)
- Cldn11, Cldn2, Cldn3, Cldn4, Cldn5, Cldn6, Cldn7, Cldn8, Cldn9, Clec1a, Clec1b, Clec3b, Clic5, Clu, Clxn, Cnksr1, Cnksr2, Cnn1, Cnn2, Cntn4, Cobl, Coch, Col10a1, Col11a1, Col12a1, Col13a1, Col14a1, Col15a1, Col16a1, Col18a1, Col1a2, Col23a1, Col24a1, Col26a1, Col27a1, Col2a1, Col4a1, Col4a2, Col5a1, Col5a2, Col6a1, Col6a2, Col6a3, Col6a6, Col7a1, Col8a1, Col9a1, Colec10, Colec11, Colec12, Copz2, Corin, Cox6a2, Cped1, Cpm, Cpn1, Cpt1a, Cpxm2, Cpz, Crb3, Creb3l1, Creb3l2, Crim1, Crispld1, Crispld2, Crlf1, Crocc2, Crtap, Cryab, Crym, Csf1r, Csf2rb, Csgalnact1, Csrnp1, Csrp1, Csrp3, Ctdspl, Cthrc1, Ctla2a, Ctla2b, Ctnna3, Ctsh, Ctsj, Ctss, Cttnbp2, Cx3cr1, Cxcl17, Cybb, Cygb, Cym, Cyp1b1, Cyp26a1, Cyp26b1, Cyp2f2, Cyp2j6, Cyp2s1, Cyp39a1, Cyp4a12a, Cyth4, Dab2, Dact1, Dcaf12l1, Dcdc2a, Dcdc2b, Dcn, Ddc, Ddo, Ddr2, Defa29, Defa-rs2, Defa-rs4, Depp1, Deptor, Des, Dgkk, Dhrs3, Dio2, Dkk1, Dkk2, Dlc1, Dlec1, Dlk1, Dll3, Dlx3, Dmd, Dmp1, Dnaaf1, Dnaaf10, Dnah10, Dnah5, Dnah6, Dnah7b, Dnah9, Dnai2, Dnai3, Dnai4, Dnaja4, Dnajb13, Dnali1, Dnm3os, Dock1, Dock5, Dock8, Dok4, Dpep1, Dpp4, Drc1, Drc3, Drc7, Drd1 (PMID 30951980)
- Dsc2, Dse, Dsel, Dsg2, Dusp2, Dusp4, Dusp5, Dusp6, Dusp9, Dynlrb2, Dynlt4, Dysf, Ecm1, Ecrg4, Ecscr, Ect2l, Eda, Edil3, Edn3, Ednra, Eepd1, Efemp1, Efhc1, Efna1, Efnb2, Egfl6, Egflam, Egfr, Egr1, Egr3, Ehbp1l1, Ehd2, Ehd4, Ehf, Elf4, Elk3, Elmo1, Eln, Elovl7, Emb, Emcn, Emilin1, Emilin2, Emilin3, Emp1, Emp2, Emp3, En1, Eng, Enkur, Eno3, Eno4, Enpp1, Enpp2, Enpp3, Epas1, Epcam, Epha1, Epn3, Epor, Eps8l2, Erbb3, Erg, Erich2, Errfi1, Esam, Esm1, Espn, Esrp1, Esrp2, Etl4, Ets1, Ets2, Etv2, Etv4, Etv5, Eva1a, Eva1b, Evpl, Evx1os, Exph5, Eya1, Eya2, F11r, F13a1, F2, F2rl1, F5, Fam107a, Fam110c, Fam114a1, Fam174b, Fam177a2, Fam180a, Gask1b, Fam20a, Inka1, Fam216b, Fam217b, Tent5a, Sack1b, Fank1, Fap, Farp1, Fbln1, Fbln2, Fbln5, Fbln7, Fbn1, Fbn2, Fbxo32, Fcer1g, Fcgr1, Fcgr2b, Fcgrt, Fcrl2, Fermt1, Fev, Fgd2, Fgd5, Fgf1, Fgf10, Fgf16, Fgf3, Fgf4, Fgf5, Fgl2, Fhip1a, Fhl2, Fhl3, Fibin, Filip1, Filip1l, Fkbp10, Fkbp11, Fkbp7, Fli1, Flna, Flnb, Flnc, Flrt2, Flt1, Flt4, Flvcr2, Fmn1, Fmnl3, Fmod, Fn1, Fnd3c2, Fndc1 (PMID 30951980)
- Fndc3b, Folr1, Fos, Fosl2, Foxa1, Foxa2, Foxc1, Foxc2, Foxd1, Foxd2, Foxd2os, Foxd4, Foxe1, Foxf1, Foxf2, Foxg1, Foxi3, Foxj1, Foxl2, Foxq1, Foxs1, Fras1, Frem1, Frmd4b, Frmd6, Fsd2, Fstl1, Fstl3, Furin, Fut4, Fxyd5, Fzd1, Fzd2, Fzd4, Fzd5, Fzd6, Galnt4, Gas2l2, Gas6, Gas7, Gata4, Gata5, Gata6, Castor1, Gbp2, Gbp2b, Gbp6, Gbp9, Gch1, Gcnt1, Gcnt2, Gdf6, Gdnf, Gfod1, Gfpt2, Gfra2, Ggt5, Ghr, Ghrh, Gimap4, Gimap6, Gja4, Gja5, Gjb2, Gkn2, Gli1, Gmfg, Gna14, Gng10, Gng11, Gpc3, Gpc4, Gpihbp1, Gpnmb, Gpr37, Gpr50, Gprc5a, Gprc5c, Gpx3, Gpx8, Gramd2b, Grap, Grb7, Grem1, Grhl2, Grm7, Grn, Gsc, Gsn, Gstm2, Gucy1a1, Gucy1b1, Gulp1, Gxylt2, Gypc, H19, H1f2, H2bc4, H60a, H6pd, Habp2, Hacd4, Halr1, Hand1, Hand2, Hapln1, Has2, Has2os, Hba-a1, Hba-a2, Hba-x, Hbb-b1, Hbb-bh1, Hbb-y, Hbegf, Hcn1, Hcrtr1, Hdc, Hecw2, Heg1, Heph, Hesx1, Hey1, Hey2, Heyl, Hgf, Met, Hhex, Hhip, Hic1, H2ac6, H2ac10, H2ac12, Hk3, Hkdc1, Hlx, Hmcn1, Hmgcs2, Hmx2, Hmx3, Hnf1b, Hnf4a, Hoxa1, Hoxa3, Hoxa4, Hoxa5, Hoxb2, Hoxb3, Hoxb4, Hoxb5, Hoxb6 (PMID 30951980)
- Hoxb8, Hoxc5, Hoxd8, Hp, Hpn, Hpse, Hrc, Hs3st1, Hs3st3b1, Hsd11b2, Hsd17b11, Hsd17b2, Hsd3b6, Hspa12b, Hspb1, Hspb7, Hspb8, Hspg2, Htra1, Hydin, Icam1, Icam2, Id4, Ier3, Ifi27l2a, Ifi35, Ifit2, Ifitm1, Ifitm3, Igf1, Igf2, Igf2os, Igf2r, Igfbp3, Igfbp4, Igfbp5, Igfbp6, Igsf1, Igsf10, Igsf11, Iigp1, Il10rb, Il11ra1, Il13ra1, Il17rc, Il17re, Il1r1, Il1rap, Il4ra, Il6st, Inhba, Drc11, Iqcg, Iqschfp, Iqsec2, Iqub, Irag1, Irak2, Irf6, Irgm1, Isg15, Isl1, Islr, Ism1, Itga1, Itga11, Itga2, Itga3, Itga4, Itga5, Itga8, Itga9, Itgb1bp2, Itgb2, Itgb3, Itgb5, Itgb6, Itih2, Itih5, Itm2a, Itpr1, Itpr2, Itpr3, Itpripl2, Itsn2, Jam3, Jcad, Jhy, Jph2, Junb, Jup, Kank4, Kazald1, Kcnab1, Kcne3, Kcne4, Kcnh1, Kcnj10, Kcnj3, Kcnj5, Kcnj8, Kcnk1, Kcnk13, Kcnk3, Kcnk6, Kcnmb4, Kcnq1, Kcnq5, Kcns3, Kcp, Kctd12b, Kdelr3, Kdf1, Kdr, Kif26b, Kif27, Kif9, Kitl, Klf4, Klf6, Klhl30, Klhl34, Klhl38, Klhl4, Klhl41, Klhl6, Klk8, Kng1, Krt14, Krt15, Krt17, Krt18, Krt19, Krt20, Krt23, Krt4, Krt6a, Krt7, Krt8, Krt80, Lacc1, Lad1, Lama2, Lama4, Lama5, Lamb1, Lamb3, Lamc1, Lamc2, Lamc3 (PMID 30951980)
- Lancl3, Laptm5, Layn, Lbp, Lcp1, Lcp2, Ldlrad4, Ldlrap1, Lepr, Lgals1, Lgals2, Lgals3, Lgals3bp, Lgals9, Lgi3, Lhfpl2, Lhfpl6, Lhx1, Lhx4, Lifr, Lilrb4a, Limch1, Lims2, Lingo1, Lipg, Llgl2, Lmcd1, Lmna, Lmo7, Lmod1, Lmx1a, Lmx1b, Lox, Loxl2, Loxl4, Lpar1, Lpcat2, Lpl, Lpp, Lppos, Lrat, Lrguk, Lrrc10b, Lrrc15, Lrrc17, Lrrc18, Lrrc23, Lrrc32, Lrrc46, Lrrc74b, Lrrk1, Lrrn4, Lsp1, Lsr, Ltbp1, Ltbp2, Ltbp3, Ltbp4, Lum, Ly6a, Ly6d, Lyn, Lypd6, Lypd6b, Lyst, Lyve1, Lyz2, Macc1, Maf, Mafb, Maged2, Mal, Mal2, Man1a, Man2a1, Mansc4, Map3k19, Map3k5, Map4k2, Mapk13, Mapk15, Marcksl1-ps4, Marveld1, Marveld2, Masp1, Mb, Mbnl1, Mbnl2, Mbnl3, Mboat1, Mdfic, Me1, Medag, Mef2c, Meox2, Mertk, Mesp1, Metrn, Metrnl, Mfap2, Mfap4, Mfap5, Mfsd6, Mgll, Mgp, Mhrt, Mir546, Mitf, Mme, Mmp12, Mmp11, Mmp2, Mmp23, Mmp9, Mmrn2, Mns1, Morn5, Moxd1, Mpeg1, Mpped2, Mpzl2, Mr1, Mrc1, Mrc2, Msc, Msln, Msr1, Msrb3, Msx1, Msx1os, Msx2, Mt1, Mt2, Muc13, Muc4, Mustn1, Mvp, Mxra8, Myadm, Mybpc3, Mybphl, Myc, Mycbpap, Myct1, Myh11, Myh14, Myh3, Myh6, Myh7, Myh8, Myh9 (PMID 30951980)

Compound: bisphenol S (MeSH C543008)
